MNXR199754: reaction in the MetaNetX namespace

Reaction: FMNH2 (MNXM1107623) + a holo PCP1 domain within [HctE NRPS] (MNXM1562904) + hectochlorin intermediate-[HctE NRPS] (MNXM1562906) + H2O (WATER) = FMN (MNXM1364148) + an L-cysteinyl-[PCP2 domain within HctE NRPS] (MNXM1562838) + 2-[(7,7-dichloro-3-hydroxy-2-methyloctanoyl)oxy]-3-hydroxy-3-methylbutanoyl-[PCP1 domain within HctE NRPS] (MNXM1562903)
Mass and charge balanced.
Compounds:
- FMNH2 (MNXM1107623; chebi:57618), C17H21N4O9P, charge -2, SMILES CC1=C(C)C=C2C(=C1)NC1=C(NC(=O)NC1=O)N2C[C@H](O)[C@H](O)[C@H](O)COP(=O)([O-])[O-]
- a holo PCP1 domain within [HctE NRPS] (MNXM1562904; metacycM:HctE-PCP1-Domain), C14H25N3O8PS*2, charge -1, SMILES [*]N[C@@H](COP(=O)([O-])OCC(C)(C)[C@@H](O)C(=O)NCCC(=O)NCCS)C([*])=O
- hectochlorin intermediate-[HctE NRPS] (MNXM1562906; metacycM:HctE-PCP2-Intermediate-2), C31H48Cl2N4O13PS2*2, charge -1, SMILES [*]N[C@@H](COP(=O)([O-])OCC(C)(C)[C@@H](O)C(=O)NCCC(=O)NCCSC(=O)C1=CSC(C(OC(=O)C(C)C(O)CCCC(C)(Cl)Cl)C(C)(C)O)=N1)C([*])=O
- H2O (WATER; mnx:WATER), H2O, charge 0, SMILES [H]O[H]
- FMN (MNXM1364148; chebi:58210), C17H18N4O9P, charge -3, SMILES CC1=C(C)C=C2C(=C1)N=C1C(=O)[N-]C(=O)N=C1N2C[C@H](O)[C@H](O)[C@H](O)COP(=O)([O-])[O-]
- an L-cysteinyl-[PCP2 domain within HctE NRPS] (MNXM1562838; metacycM:Cys-HctE-PCP2), C17H31N4O9PS2*2, charge 0, SMILES [*]N[C@@H](COP(=O)([O-])OCC(C)(C)[C@@H](O)C(=O)NCCC(=O)NCCSC(=O)[C@@H]([NH3+])CS)C([*])=O
- 2-[(7,7-dichloro-3-hydroxy-2-methyloctanoyl)oxy]-3-hydroxy-3-methylbutanoyl-[PCP1 domain within HctE NRPS] (MNXM1562903; metacycM:HctE-Intermediate-1), C28H47Cl2N3O13PS*2, charge -1, SMILES [*]N[C@@H](COP(=O)([O-])OCC(C)(C)[C@@H](O)C(=O)NCCC(=O)NCCSC(=O)C(OC(=O)C(C)C(O)CCCC(C)(Cl)Cl)C(C)(C)O)C([*])=O

The same reaction in each source database:
- MetaCyc RXN-23062: 2-[(7,7-dichloro-3-hydroxy-2-methyloctanoyl)oxy]-3-hydroxy-3-methylbutanoyl-[PCP1 domain within HctE NRPS] + an L-cysteinyl-[PCP2 domain within HctE NRPS] + FMN => a holo PCP1 domain within [HctE NRPS] + hectochlorin intermediate-[HctE NRPS] + H2O + FMNH2
